4-amino-4-deoxy-beta-L-arabinose-lipid A biosynthesis in Salmonella paratyphi A (strain ATCC 9150 / SARB42)

Class: Lipopolysaccharide metabolism

Member: Undecaprenyl phosphate-alpha-4-amino-4-deoxy-L-arabinose arabinosyl transferase, gene arnT (SPA0562), UniProt Q5PNA8, EC 2.4.2.43
  4-amino-4-deoxy-alpha-L-arabinopyranosyl di-trans,octa-cis-undecaprenyl phosphate + lipid IVA = lipid IIA + di-trans,octa-cis-undecaprenyl phosphate.
  Location: Cell inner membrane; Multi-pass membrane protein
  Function: Catalyzes the transfer of the L-Ara4N moiety of the glycolipid undecaprenyl phosphate-alpha-L-Ara4N to lipid A. The modified arabinose is attached to lipid A and is required for resistance to polymyxin and cationic antimicrobial peptides.
  Evidence for the pathway: by sequence model
